PCGF6 (polycomb group ring finger 6)
Signalling relations curated in SPIKE. Organism: Homo sapiens.

Interacts with: E2F6 (IP) [PMID 16189514]; PRKAB1 (Y2H) [PMID 17145710, 17353931]